MNXR136890: 3oxoacyl-acp reductase (c14:1(c5))

Reaction: cis-3-hydroxytetradec-4-enoyl-acp (MNXM10991) + NADP(+) (MNXM5) = cis-3-oxotetradec-4-enoyl-acp (MNXM10997) + NADPH (MNXM738702)
Not balanced or not checked.

The same reaction in each source database:
- ModelSEED rxn12313 (3oxoacyl-acp reductase (c14:1(c5)); C14:1(C5)-3OXOACP-REDUCTASE-RXN): NADPH + cis-3-oxotetradec-4-enoyl-acp = NADP + cis-3-hydroxytetradec-4-enoyl-acp
